MNXR193798: reaction in the MetaNetX namespace

Reaction: alpha-L-Rha-(1->2)-alpha-L-Rha-(1->3)-beta-L-Rha-(1->4)-alpha-D-GlcNAc-PP-Und + dTDP-3-acetamido-3,6-dideoxy-alpha-D-galactopyranose = alpha-D-Fuc3NAc-(1->2)-alpha-L-Rha-(1->2)-alpha-L-Rha-(1->3)-beta-L-Rha-(1->4)-alpha-D-GlcNAc-PP-Und + dTDP + H(+)
Mass and charge balanced.
Compounds:
- alpha-L-Rha-(1->2)-alpha-L-Rha-(1->3)-beta-L-Rha-(1->4)-alpha-D-GlcNAc-PP-Und (MNXM1132842; metacycM:CPD-24290), C81H133NO24P2, charge -2, SMILES CC(=O)N[C@H]1[C@@H](OP(=O)([O-])OP(=O)([O-])OC/C=C(/C)CC/C=C(/C)CC/C=C(/C)CC/C=C(/C)CC/C=C(/C)CC/C=C(/C)CC/C=C(/C)CC/C=C(/C)CC/C=C(\C)CC/C=C(\C)CCC=C(C)C)O[C@H](CO)[C@@H](O[C@H]2O[C@@H](C)[C@H](O)[C@@H](O[C@@H]3O[C@@H](C)[C@H](O)[C@@H](O)[C@H]3O[C@@H]3O[C@@H](C)[C@H](O)[C@@H](O)[C@H]3O)[C@H]2O)[C@@H]1O
- dTDP-3-acetamido-3,6-dideoxy-alpha-D-galactopyranose (MNXM5142; chebi:63676), C18H27N3O15P2, charge -2, SMILES CC(=O)N[C@H]1[C@@H](O)[C@@H](C)O[C@H](OP(=O)([O-])OP(=O)([O-])OC[C@H]2O[C@@H](N3C=C(C)C(=O)NC3=O)C[C@@H]2O)[C@@H]1O
- alpha-D-Fuc3NAc-(1->2)-alpha-L-Rha-(1->2)-alpha-L-Rha-(1->3)-beta-L-Rha-(1->4)-alpha-D-GlcNAc-PP-Und (MNXM1132843; metacycM:CPD-24291), C89H146N2O28P2, charge -2, SMILES CC(=O)N[C@H]1[C@@H](O)[C@@H](C)O[C@H](O[C@H]2[C@H](O[C@H]3[C@H](O[C@@H]4[C@@H](O)[C@H](C)O[C@H](O[C@H]5[C@H](O)[C@@H](NC(C)=O)[C@@H](OP(=O)([O-])OP(=O)([O-])OC/C=C(/C)CC/C=C(/C)CC/C=C(/C)CC/C=C(/C)CC/C=C(/C)CC/C=C(/C)CC/C=C(/C)CC/C=C(/C)CC/C=C(\C)CC/C=C(\C)CCC=C(C)C)O[C@@H]5CO)[C@@H]4O)O[C@@H](C)[C@H](O)[C@H]3O)O[C@@H](C)[C@H](O)[C@H]2O)[C@@H]1O
- dTDP (MNXM152; chebi:58369), C10H13N2O11P2, charge -3, SMILES CC1=CN([C@H]2C[C@H](O)[C@@H](COP(=O)([O-])OP(=O)([O-])[O-])O2)C(=O)NC1=O
- H(+) (MNXM1; mnx:PROTON), H, charge 1, SMILES [H+]
EC numbers: 2.4.1

The same reaction in each source database:
- MetaCyc RXN-22290: dTDP-3-acetamido-3-deoxy-alpha-D-fucose + alpha-L-Rha-(1->2)-alpha-L-Rha-(1->3)-beta-L-Rha-(1->4)-alpha-D-GlcNAc-PP-Und => dTDP + alpha-D-Fuc3NAc-(1->2)-alpha-L-Rha-(1->2)-alpha-L-Rha-(1->3)-beta-L-Rha-(1->4)-alpha-D-GlcNAc-PP-Und + H+
